Left side:
- (2R,3R)-dihydromyricetin [(+)-dihydromyricetin]: CHEBI:28429; formula C15H12O8, charge 0; SMILES O=C1c2c(O)cc(O)cc2O[C@H](c2cc(O)c(O)c(O)c2)[C@H]1O
- 2-oxoglutarate [2-oxoglutarate(2−)]: CHEBI:16810; formula C5H4O5, charge -2; SMILES O=C([O-])CCC(=O)C(=O)[O-]
- O2 [dioxygen]: CHEBI:15379; formula O2, charge 0; SMILES O=O
Right side:
- myricetin [myricetin(1−)]: CHEBI:58395; formula C15H9O8, charge -1; SMILES O=c1c([O-])c(-c2cc(O)c(O)c(O)c2)oc2cc(O)cc(O)c12
- succinate [succinate(2−)]: CHEBI:30031; formula C4H4O4, charge -2; SMILES O=C([O-])CCC(=O)[O-]
- CO2 [carbon dioxide]: CHEBI:16526; formula CO2, charge 0; SMILES O=C=O
- H2O [water]: CHEBI:15377; formula H2O, charge 0; SMILES O
- H(+) [hydron]: CHEBI:15378; formula H, charge 1; SMILES [H+]
Reaction SMILES (left to right): O=C1C2=C(/C=C(O)\C=C/2O)O[C@H](C2=CC(O)=C(O)C(O)=C2)[C@H]1O.O=C([O-])CCC(=O)C(=O)[O-].O=O>>O=C1C([O-])=C(C2=CC(O)=C(O)C(O)=C2)OC2=C1C(O)=CC(O)=C2.O=C([O-])CCC(=O)[O-].O=C=O.[H]O[H].[H+]
Status: approved, chemically balanced.

Enzymes curated in Swiss-Prot (1 proteins, 1 organisms):
- Crocosmia x crocosmiiflora (Montbretia) (Crocosmia aurea x Crocosmia pottsii): FLS1, Flavonol synthase 1 (A0A4D6Q440; physiological direction left-to-right; experimental; PMID:31004005)

Literature: PMID:31004005

These participants make up RHEA:61140: (2R,3R)-dihydromyricetin + 2-oxoglutarate + O2 = myricetin + succinate + CO2 + H2O + H(+)
Gene Ontology function: GO:0045431 flavonol synthase activity
Cross-references: MetaCyc RXN-8450; KEGG R06539
Specific form of: a (2R,3R)-dihydroflavonol + 2-oxoglutarate + O2 = a flavonol + succinate + CO2 + H2O (RHEA:21088)
